Pathway figure: JNK pathway in ADCellular mechanisms activated by JNK phosphorylation are shown
Paper: c-Jun in neurodegeneration: A key transcriptional regulator with therapeutic implications. Faiz Ali Khan, et al. Mol Ther Nucleic Acids. 2026 Jun 16;37(2). PMC12996272, F2
Automatic matches of the figure's words to Homo sapiens gene names (unchecked): HRK, CIT, BMF

Caption: JNK pathway in ADCellular mechanisms activated by JNK phosphorylation are shown. Activated JNK phosphorylates c-Jun, altering gene expression and promoting tangle maturation. JNK also directly phosphorylates tau, contributing to paired helical filament (PHF) formation and proteolytic processing
